Reaction: 6-O-trans-methoxy-mycolyl-beta-D-mannopyranosyl-1-phosphoheptaprenol + a holo acp domain within a [polyketide synthase] = a C86-trans-methoxy-mycolate-[pks13] + D-mannopyranosyl-1-phosphoheptaprenol
Not balanced or not checked.
Compounds:
- 6-O-trans-methoxy-mycolyl-beta-D-mannopyranosyl-1-phosphoheptaprenol (MNXM10388; metacycM:CPD1G-106), C127H236O12P, charge -1, SMILES CCCCCCCCCCCCCCCCCCCCCCCCCCC(C(=O)OC[C@H]1O[C@H](OP(=O)([O-])OC/C=C(\C)CC/C=C(\C)CC/C=C(\C)CC/C=C(\C)CC/C=C(\C)CC/C=C(\C)CCC=C(C)C)[C@@H](O)[C@@H](O)[C@@H]1O)[C@H](O)CCCCCCCCCCCCCCCC1CC1C(C)CCCCCCCCCCCCCCCC(OC)C(C)CCCCCCCCCCCCCCCCCC
- a holo acp domain within a [polyketide synthase] (MNXM3339; metacycM:Polyketide-ACP-Proteins), C14H25N3O8PS*2, charge -1, SMILES [*]N[C@@H](COP(=O)([O-])OCC(C)(C)[C@@H](O)C(=O)NCCC(=O)NCCS)C([*])=O
- a C86-trans-methoxy-mycolate-[pks13] (MNXM10861; metacycM:C86-trans-methoxy-mycolate-pks13), C86H169O3*, charge 0, SMILES [*]C(=O)C(CCCCCCCCCCCCCCCCCCCCCCCCCC)[C@H](O)CCCCCCCCCCCCCCCC1CC1C(C)CCCCCCCCCCCCCCCC(OC)C(C)CCCCCCCCCCCCCCCCCC
- D-mannopyranosyl-1-phosphoheptaprenol (MNXM3574; metacycM:CPD1G-69), C41H68O9P, charge -1, SMILES CC(C)=CCC/C(C)=C/CC/C(C)=C/CC/C(C)=C/CC/C(C)=C/CC/C(C)=C/CC/C(C)=C/COP(=O)([O-])O[C@H]1O[C@H](CO)[C@@H](O)[C@H](O)[C@@H]1O

The same reaction in each source database:
- ModelSEED: C86-trans-methoxy-mycolate-pks13 + D-mannopyranosyl-1-phosphoheptaprenol = 6-O-trans-methoxy-mycolyl-beta-D-mannopyranosyl-1-phosphoheptaprenol + Polyketide-ACP-Proteins

Names: C87-trans-mycolate O-mycolyltransferase; RXN1G-290.c

Source identifiers: ModelSEED rxn26610
MetaNetX MNXR177821
